MNXR151215: Acyl Coenzyme A Oxidase

Reaction: octanoyl-CoA (MNXM1093479) + O2 (MNXM735438) = (2E)-octenoyl-CoA (MNXM1106007) + H2O2 (MNXM732620)
Mass and charge balanced.
EC numbers: 1.3.3.6 (acyl-CoA oxidase)

The same reaction in each source database:
- BiGG HMR_3094 (Acyl Coenzyme A Oxidase): Hydrogen peroxide + (2E)-Octenoyl Coenzyme A = O2 O2 + Octanoyl-CoA (n-C8:0CoA)
- MetaCyc RXN-12669: octanoyl-CoA + dioxygen => (2E)-oct-2-enoyl-CoA + hydrogen peroxide
- Rhea 40175: octanoyl-CoA + O2 = (2E)-octenoyl-CoA + H2O2
- SABIO-RK 6535: O2 + Octanoyl-CoA = H2O2 + trans-Oct-2-enoyl-CoA
- ModelSEED rxn19050 (RXN-12669.c; acyl coenzyme A oxidase; acyl-CoA oxidase; acyl-CoA:oxygen 2-oxidoreductase; fatty acyl-CoA oxidase; fatty acyl-coenzyme A oxidase): O2 + Octanoyl-CoA = H2O2 + (2E)-Octenoyl-CoA
- ModelSEED rxn31245 (acyl-CoA oxidase; ACYL-COA-OXIDASE-RXN.x.metaexp.CPD-196_CPD0-2108; acyl coenzyme A oxidase; acyl-CoA:oxygen 2-oxidoreductase; fatty acyl-CoA oxidase; fatty acyl-coenzyme A oxidase): O2 + Octanoyl-CoA = H2O2 + (2E)-Octenoyl-CoA
- VMH HMR_3094: Octanoyl-CoA (n-C8:0CoA) + O2 => Hydrogen peroxide + (2E)-Octenoyl-CoA
